Pathway: lipid IV(A) biosynthesis
Organism: Caulobacter vibrioides (strain ATCC 19089 / CIP 103742 / CB 15) (Caulobacter crescentus)

Class: Glycolipid biosynthesis

Sub-pathway: lipid IV(A) from (3R)-3-hydroxytetradecanoyl-[acyl-carrier-protein] and UDP-N-acetyl-alpha-D-glucosamine
Step 1 of 6: Acyl-[acyl-carrier-protein]--UDP-N-acetylglucosamine O-acyltransferase, gene lpxA (CC_1911), UniProt Q9A715, EC 2.3.1.129
  a (3R)-hydroxyacyl-[ACP] + UDP-N-acetyl-alpha-D-glucosamine = a UDP-3-O-[(3R)-3-hydroxyacyl]-N-acetyl-alpha-D-glucosamine + holo-[ACP] [RHEA:67812]
  Location: Cytoplasm
  Function: Involved in the biosynthesis of lipid A, a phosphorylated glycolipid that anchors the lipopolysaccharide to the outer membrane of the cell.
  Evidence for the pathway: by sequence model
Step 4 of 6: UDP-2,3-diacylglucosamine pyrophosphatase LpxI, gene lpxI (CC_1910), UniProt Q9A716, EC 3.6.1.54
  UDP-2-N,3-O-bis[(3R)-3-hydroxytetradecanoyl]-alpha-D-glucosamine + H2O = 2-N,3-O-bis[(3R)-3-hydroxytetradecanoyl]-alpha-D-glucosaminyl 1-phosphate + UMP + 2 H(+) [RHEA:25213] PMID:20608695
  Cofactors: Mg(2+)
  Regulation: Inhibited by high concentrations of Cu(2+) and Zn(2+). Completely inhibited by EDTA in vitro.
  Location: Cell inner membrane; Peripheral membrane protein; Cytoplasmic side
  Function: Hydrolyzes the pyrophosphate bond of UDP-2,3-diacylglucosamine to form 2,3-diacylglucosamine 1-phosphate (lipid X) and UMP by catalyzing the attack of water at the beta-P atom. Involved in the biosynthesis of lipid A, a phosphorylated glycolipid that anchors the lipopolysaccharide to the outer membrane of the cell. Can functionally complement lpxH deficiency in E.coli. Cannot use CDP-diacylglycerol as substrate.
  Evidence for the pathway: curator inference (PMID:20608695)
Step 6 of 6: Tetraacyldisaccharide 4'-kinase, gene lpxK (CC_0301), UniProt P58184, EC 2.7.1.130
  a lipid A disaccharide + ATP = a lipid IVA + ADP + H(+) [RHEA:67840]
  Evidence for the pathway: by sequence model
